Pathway figure: Mitochondrial Quality Control in the Heart: New Drug Targets for Cardiovascular Disease
Paper: Mitochondrial Quality Control in the Heart: New Drug Targets for Cardiovascular Disease. Chang-Myung Oh, et al. Korean Circ J. 2020 May;50(5):395-405. PMC7098821, F1
Candidate Homo sapiens genes, from OCR of the figure and alias matching: PINK1, GDF15, FGF21

Caption: ATFS = activating transcription factor associated with stress; FGF = fibroblast growth factor; GDF = growth differentiation factor; PINK1 = PTEN-induced kinase 1; Ub = ubiquitin; ROS = reactive oxygen species.
